Abroudi2017 - Mammalian Cell Cycle Control Model (BioModels MODEL1812130001)

Not many models of mammalian cell cycle system exist due to its complexity. Some models are too complex and hard to understand, while some others are too simple and not comprehensive enough. Moreover, some essential aspects, such as the response of G1-S and G2-M checkpoints to DNA damage as well as the growth factor signalling, have not been investigated from a systems point of view in current mammalian cell cycle models. To address these issues, we bring a holistic perspective to cell cycle by mathematically modelling it as a complex system consisting of important sub-systems that interact with each other. This retains the functionality of the system and provides a clearer interpretation to the processes within it while reducing the complexity in comprehending these processes. To achieve this, we first update a published ODE mathematical model of cell cycle with current knowledge. Then the part of the mathematical model relevant to each sub-system is shown separately in conjunction with a diagram of the sub-system as part of this representation. The model sub-systems are Growth Factor, DNA damage, G1-S, and G2-M checkpoint signalling. To further simplify the model and better explore the function of sub-systems, they are further divided into modules. Here we also add important new modules of: chk-related rapid cell cycle arrest, p53 modules expanded to seamlessly integrate with the rapid arrest module, Tyrosine phosphatase modules that activate Cyc_Cdk complexes and play a crucial role in rapid and delay arrest at both G1-S and G2-M, Tyrosine Kinase module that is important for inactivating nuclear transport of CycB_cdk1 through Wee1 to resist M phase entry, Plk1-Related module that is crucial in activating Tyrosine phosphatases and inactivating Tyrosine kinase, and APC-Related module to show steps in CycB degradation. This multi-level systems approach incorporating all known aspects of cell cycle allowed us to (i) study, through dynamic simulation of an ODE model, comprehensive details of cell cycle dynamics under normal and DNA damage conditions revealing the role and value of the added new modules and elements, (ii) assess, through a global sensitivity analysis, the most influential sub-systems, modules and parameters on system response, such as G1-S and G2-M transitions, and (iii) probe deeply into the relationship between DNA damage and cell cycle progression and test the biological evidence that G1-S is relatively inefficient in arresting damaged cells compared to G2-M checkpoint. To perform sensitivity analysis, Self-Organizing Map with Correlation Coefficient Analysis (SOMCCA) is developed which shows that Growth Factor and G1-S Checkpoint sub-systems and 13 parameters in the modules within them are crucial for G1-S and G2-M transitions. To study the relative efficiency of DNA damage checkpoints, a Checkpoint Efficiency Evaluator (CEE) is developed based on perturbation studies and statistical Type II error. Accordingly, cell cycle is about 96% efficient in arresting damaged cells with G2-M checkpoint being more efficient than G1-S. Further, both checkpoint systems are near perfect (98.6%) in passing healthy cells. Thus this study has shown the efficacy of the proposed systems approach to gain a better understanding of different aspects of mammalian cell cycle system separately and as an integrated system that will also be useful in investigating targeted therapy in future cancer treatments.
Publication: A comprehensive complex systems approach to the study and analysis of mammalian cell cycle control system in the presence of DNA damage stress. | Abroudi A, Samarasinghe S, Kulasiri D | Journal of theoretical biology , 9/ 2017 , Volume 429 , pages: 204-228 , PubMed ID: 28647496 | Centre for Advanced Computational Solutions, Lincoln University, New Zealand. Electronic address: [e-mail removed]. | Not many models of mammalian cell cycle system exist due to its complexity. Some models are too complex and hard to understand, while some others are too simple and not comprehensive enough. Moreover, some essential aspects, such as the response of G1-S and G2-M checkpoints to DNA damage as well as the growth factor signalling, have not been investigated from a systems point of view in current mammalian cell cycle models. To address these issues, we bring a holistic perspective to cell cycle by mathematically modelling it as a complex system consisting of important sub-systems that interact with each other. This retains the functionality of the system and provides a clearer interpretation to the processes within it while reducing the complexity in comprehending these processes. To achieve this, we first update a published ODE mathematical model of cell cycle with current knowledge. Then the part of the mathematical model relevant to each sub-system is shown separately in conjunction with a diagram of the sub-system as part of this representation. The model sub-systems are Growth Factor, DNA damage, G1-S, and G2-M checkpoint signalling. To further simplify the model and better explore the function of sub-systems, they are further divided into modules. Here we also add important new modules of: chk-related rapid cell cycle arrest, p53 modules expanded to seamlessly integrate with the rapid arrest module, Tyrosine phosphatase modules that activate Cyc_Cdk complexes and play a crucial role in rapid and delay arrest at both G1-S and G2-M, Tyrosine Kinase module that is important for inactivating nuclear transport of CycB_cdk1 through Wee1 to resist M phase entry, Plk1-Related module that is crucial in activating Tyrosine phosphatases and inactivating Tyrosine kinase, and APC-Related module to show steps in CycB degradation. This multi-level systems approach incorporating all known aspects of cell cycle allowed us to (i) study, through dynamic simulation of an ODE model, comprehensive details of cell cycle dynamics under normal and DNA damage conditions revealing the role and value of the added new modules and elements, (ii) assess, through a global sensitivity analysis, the most influential sub-systems, modules and parameters on system response, such as G1-S and G2-M transitions, and (iii) probe deeply into the relationship between DNA damage and cell cycle progression and test the biological evidence that G1-S is relatively inefficient in arresting damaged cells compared to G2-M checkpoint. To perform sensitivity analysis, Self-Organizing Map with Correlation Coefficient Analysis (SOMCCA) is developed which shows that Growth Factor and G1-S Checkpoint sub-systems and 13 parameters in the modules within them are crucial for G1-S and G2-M transitions. To study the relative efficiency of DNA damage checkpoints, a Checkpoint Efficiency Evaluator (CEE) is developed based on perturbation studies and statistical Type II error. Accordingly, cell cycle is about 96% efficient in arresting damaged cells with G2-M checkpoint being more efficient than G1-S. Further, both checkpoint systems are near perfect (98.6%) in passing healthy cells. Thus this study has shown the efficacy of the proposed systems approach to gain a better understanding of different aspects of mammalian cell cycle system separately and as an integrated system that will also be useful in investigating targeted therapy in future cancer treatments.

Format: SBML (L2V4)